Relations of Homo sapiens LINC01806 in Comparative Toxicogenomics Database, through Pathway Commons

LINC01806 is affected by Lactic Acid [PMID 30851411]; benzo[e]pyrene [PMID 30157460]; methapyrilene [PMID 30157460].